Hyperglycemia enriches metabolic flux to glycolysis and five principal branches including the polyol pathway, pentose phosphate pathway (PPP), hexosamine pathway, protein kinase C (PKC) pathway, and advanced glycation end-products (AGE) pathway
The Warburg Effect in Diabetic Kidney Disease. Guanshi Zhang, et al. Semin Nephrol. ;38(2):111-120. PMC5973839, Figure 1

Hyperglycemia enriches metabolic flux to glycolysis and five principal branches including the polyol pathway, pentose phosphate pathway (PPP), hexosamine pathway, protein kinase C (PKC) pathway, and advanced glycation end-products (AGE) pathway. Accumulation of four toxic glucose metabolites such as lactate, sorbitol, diacylglycerol (DAG), and methylglyoxal (MG) might contribute to the development of diabetic kidney disease. Abbreviations: 5-LGST, 5-lactoylglutathione; AR, aldose reductase; DHAP, dihydroxyacetone phosphate; ENO1, alpha-enolase; ETC, electron transport chain; F-6-P, fructose 6-phosphate; G-6-P, glucose 6-phosphate; G-3-P, glyceraldehyde 3-phosphate; GAPDH, glyceraldehyde-3-phosphate dehydrogenase; GFAT, glutamine:fructose-6-phosphate amidotransferase; Gln, glutamine; Glu, glutamate; GluA-6-P, glucosamine-6-phosphate; GLO1, glyoxalase 1; HAGH, hydroxyacyl glutathione hydrolase; LDH, lactate dehydrogenase; OXPHOS, oxidative phosphorylation; PGM1, phosphoglucomutase-1; R-6-P, ribulose-5-phosphate; SORD, sorbitol dehydrogenase; TPI1, triosephosphate isomerase 1; UDP-GlcNAc, uridine diphosphate N-acetylglucosamine.

Automatic matches of the figure's words to Homo sapiens gene names (unchecked): AR, GLO1, TPI1, GAPDH, PGM1, ENO1, HAGH, SORD
